# TFEB (transcription factor EB)

Organism: Homo sapiens
Source: CollecTRI2
Regulator class: DNA-binding transcription factor
Content: signed links from curated resources and from text mining of abstracts (ExTRI2); counts in brackets are statements of an increase or a decrease

Activated targets (167):
- ACACB: SIGNOR (2 up, 0 down); PMID 33176151
- ACOT2: SIGNOR (2 up, 0 down); PMID 33176151
- ADAM10: ExTRI2 (8 up, 0 down); PMID 33417226, 30677488
- ADIPOQ: ExTRI2 (2 up, 0 down); PMID 28483914, 29030472
- AKT1: ExTRI2 (2 up, 0 down); PMID 33297755, 31173156
- ALKBH5: ExTRI2 (2 up, 0 down); PMID 30870073, 31983283
- ANKFY1: SIGNOR (2 up, 0 down); PMID 33176151
- ANXA2: ExTRI2; PMID 29172997
- APOA1: ExTRI2; PMID 29066772
- APOA4: SIGNOR (2 up, 0 down); PMID 33176151
- ATF4: ExTRI2 (3 up, 2 down); PMID 26813791, 26519689, 34417577
- ATG10: ExTRI2; PMID 30335591
- ATG12: ExTRI2; PMID 30335591
- ATG5: ExTRI2; PMID 36471943
- ATG9A: ExTRI2; PMID 35090378, 7209453
- ATG9B (autophagy related 9B): ExTRI2 (3 up, 0 down); PMID 30892133, 28002813
- ATP6V0D2: ExTRI2; PMID 30431439, 21804531, 37985800, 36798205
- ATP6V0E1: SIGNOR (2 up, 0 down); PMID 19556463
- ATP6V1H (ATPase H+ transporting V1 subunit H): SIGNOR (2 up, 0 down); PMID 19556463
- ATP7B: ExTRI2 (2 up, 0 down); PMID 35053335
- BBC3: ExTRI2 (3 up, 0 down); PMID 30503207, 36712125
- BCL2: ExTRI2 (4 up, 1 down); PMID 34539996, 36471943, 31173156
- BCL2L1: ExTRI2; PMID 31173156
- BECN1: ExTRI2, SIGNOR (7 up, 0 down); PMID 28552616, 26550457, 33661763, 30519051, 31212009, 30335591
- BEST1 (bestrophin 1): ExTRI2, NTNU Curated (2 up, 0 down); PMID 17085443
- BLOC1S2 (biogenesis of lysosomal organelles complex 1 subunit 2): SIGNOR (2 up, 0 down); PMID 33176151
- BLOC1S3: SIGNOR (2 up, 0 down); PMID 33176151
- CALCOCO1: SIGNOR (2 up, 0 down); PMID 33176151
- CALCOCO2: ExTRI2 (2 up, 0 down); PMID 35468040, 35288580
- CD36: SIGNOR (2 up, 0 down); PMID 33176151
- CD40LG: ExTRI2, GEREDB (5 up, 0 down); PMID 16936731
- CD80: ExTRI2 (2 up, 0 down); PMID 30018046, 28638736
- CDH1: ExTRI2, GEREDB (4 up, 0 down); PMID 15994295, 25048860
- CDKN1A: ExTRI2 (5 up, 0 down); PMID 32397616, 37890378
- CLCN7: SIGNOR (2 up, 0 down); PMID 19556463
- CRY1: ExTRI2; PMID 27373683
- CRY2: ExTRI2; PMID 27373683
- CTSA: SIGNOR (2 up, 0 down); PMID 28552616
- CTSB: ExTRI2 (5 up, 1 down); PMID 28970837, 34103472, 36794754, 33330497, 36246521, 30335591, 27487838, 28002813
- CTSD: ExTRI2, SIGNOR (13 up, 0 down); PMID 19556463, 31508418, 30677488, 28970837, 26368054, 32519707, 26509433, 32440096 and 6 more
- CTSF: SIGNOR (2 up, 0 down); PMID 30145926
- CTSK: ExTRI2 (2 up, 0 down); PMID 21602817, 31600176, 34069976
- CTSL: ExTRI2 (3 up, 0 down); PMID 32519707, 28002813, 33803301
- CTSS (cathepsin S): ExTRI2 (2 up, 0 down); PMID 32640907, 32408680, 30013069
- CXADR: ExTRI2 (2 up, 0 down); PMID 35895663
- CYP17A1: SIGNOR (2 up, 0 down); PMID 33176151
- CYP7A1: ExTRI2, SIGNOR (3 up, 0 down); PMID 33176151, 32681035
- DRAM1: SIGNOR (2 up, 0 down); PMID 33176151
- ESRRA: ExTRI2; PMID 35045880, 37079666
- FABP3 (fatty acid binding protein 3): SIGNOR (2 up, 0 down); PMID 32978159
- FGF21: ExTRI2, SIGNOR (3 up, 1 down); PMID 32978159, 36102936
- FLCN: ExTRI2 (3 up, 0 down); PMID 31404503
- GALNS: SIGNOR (2 up, 0 down); PMID 19556463
- GATA3: ExTRI2; PMID 35228523
- GBA1 (glucosylceramidase beta 1): SIGNOR (2 up, 0 down); PMID 28552616
- GDF15: ExTRI2 (4 up, 0 down); PMID 33758420, 36868222
- GFAP: ExTRI2 (2 up, 0 down); PMID 37204406, 25031402
- GLA: ExTRI2, SIGNOR (3 up, 0 down); PMID 19556463, 37689240, 30335591
- GLB1: ExTRI2 (3 up, 0 down); PMID 27257626, 24055709, 30889901
- GLS: ExTRI2; PMID 33513833
- GNS: SIGNOR (4 up, 0 down); PMID 19556463, 32978159
- GOLPH3L: SIGNOR (2 up, 0 down); PMID 32978159
- GPC3: ExTRI2; PMID 34717896
- GUSB: SIGNOR (2 up, 0 down); PMID 28552616
- HAMP (hepcidin antimicrobial peptide): ExTRI2; PMID 36062805
- HEXA (hexosaminidase subunit alpha): ExTRI2, SIGNOR (3 up, 0 down); PMID 19556463, 30889901
- HEXB: ExTRI2; PMID 30889901
- HK2: ExTRI2; PMID 36150633
- HKDC1: ExTRI2; PMID 38170752
- HMOX1: ExTRI2 (2 up, 1 down); PMID 26251447, 28143903, 31173156, 38051262
- HPS3: SIGNOR (2 up, 0 down); PMID 32978159
- HPS4: SIGNOR (2 up, 0 down); PMID 32978159
- HSPB8 (heat shock protein family B (small) member 8): ExTRI2 (2 up, 0 down); PMID 36464658, 30773991, 30335591
- IDH1 (isocitrate dehydrogenase (NADP(+)) 1): ExTRI2; PMID 33860275
- IDH2: ExTRI2; PMID 33860275
- IL24: SIGNOR (2 up, 0 down); PMID 32978159
- IL6R: SIGNOR (2 up, 0 down); PMID 30145926
- IRF4: ExTRI2; PMID 35228523
- IRS1: ExTRI2 (3 up, 0 down); PMID 33297755
- IRS2: ExTRI2 (3 up, 0 down); PMID 33297755
- ITGAM: ExTRI2; PMID 31811682
- LAMP1: ExTRI2, SIGNOR (13 up, 0 down); PMID 28552616, 19556463, 30677488, 31508418, 28970837, 30946071, 34103472, 27200146 and 11 more
- LAMP2 (lysosome associated membrane protein 2): ExTRI2 (6 up, 0 down); PMID 34774699, 36471943, 28945989, 34930303, 31856641, 28002813, 30710421, 36263378 and 1 more
- LAMP3: ExTRI2; PMID 37062845
- LAPTM5: ExTRI2; PMID 35090378
- LDHA: ExTRI2; PMID 36150633
- LDLRAP1: ExTRI2; PMID 35090378
- LIPA: ExTRI2; PMID 32316875
- MAP1LC3A: ExTRI2; PMID 31508418, 7209453, 32149109
- MCOLN1 (mucolipin TRP cation channel 1): ExTRI2 (5 up, 1 down); PMID 29467198, 29079589, 32960686, 31297061, 37689240, 30335591, 21889421, 36522443
- MLANA: ExTRI2; PMID 31600176
- MOGAT2: SIGNOR (2 up, 0 down); PMID 30145926
- MTM1: SIGNOR (2 up, 0 down); PMID 30145926
- MTOR: ExTRI2; PMID 32512069
- NAGLU (N-acetyl-alpha-glucosaminidase): ExTRI2, SIGNOR (3 up, 0 down); PMID 19556463, 23840811
- NANOG: ExTRI2; PMID 33795648
- NDUFA1: SIGNOR (2 up, 0 down); PMID 33176151
- NDUFA13: SIGNOR (2 up, 0 down); PMID 33176151
- NDUFA8: SIGNOR (2 up, 0 down); PMID 33176151
- NDUFAF2 (NADH:ubiquinone oxidoreductase complex assembly factor 2): SIGNOR (2 up, 0 down); PMID 33176151
- NDUFB10: SIGNOR (2 up, 0 down); PMID 33176151
- NDUFS4: SIGNOR (2 up, 0 down); PMID 33176151
- NEU1: SIGNOR (2 up, 0 down); PMID 19556463
- NFE2L2: ExTRI2 (4 up, 0 down); PMID 32138578, 37013375, 37187276, 31586112
- NMRK2: ExTRI2; PMID 35447281
- NOTCH2: ExTRI2; PMID 34725461
- NQO1: ExTRI2; PMID 35462098
- NR1D1: ExTRI2; PMID 31126958, 31318631
- NRF1: ExTRI2; PMID 30333475
- OGA (O-GlcNAcase): ExTRI2 (4 up, 0 down); PMID 24586816, 23393155, 24055709
- OPTN: ExTRI2 (2 up, 0 down); PMID 35468040, 35288580
- ORC1: ExTRI2; PMID 30145926
- PDCD1LG2: ExTRI2; PMID 34091590
- PER2: ExTRI2; PMID 27373683
- PER3: ExTRI2; PMID 27373683
- PIK3C3: ExTRI2; PMID 33661763
- PNPLA2: ExTRI2 (2 up, 0 down); PMID 35686465, 35913833
- POU5F1: ExTRI2; PMID 37087023
- PPARA: ExTRI2, SIGNOR (3 up, 0 down); PMID 33176151, 31032705
- PPARG: ExTRI2, SIGNOR (4 up, 0 down); PMID 33176151, 28483914, 29030472, 32487570
- PPARGC1A: ExTRI2, SIGNOR (19 up, 0 down); PMID 33176151, 31738957, 29046293, 31690633, 25736533, 35392078, 31173156, 37079666 and 9 more
- PPM1D: SIGNOR (2 up, 0 down); PMID 28552616
- PPP1R15A: ExTRI2, SIGNOR (3 up, 0 down); PMID 32978159
- PRKAA2: ExTRI2 (2 up, 0 down); PMID 34614219
- PSAP: SIGNOR (2 up, 0 down); PMID 19556463
- RBFOX3 (RNA binding fox-1 homolog 3): ExTRI2; PMID 27257626
- RILP: ExTRI2; PMID 28465352
- SACM1L: SIGNOR (2 up, 0 down); PMID 30145926
- SCAMP5: ExTRI2; PMID 28700687
- SERPINA1: ExTRI2; PMID 28237119
- SERPINE1: ExTRI2, NTNU Curated (2 up, 0 down); PMID 12551947
- SESN2: ExTRI2; PMID 26923592
- SGSH: SIGNOR (2 up, 0 down); PMID 19556463
- SIGLEC15: ExTRI2 (2 up, 0 down); PMID 36150633
- SIRT3: ExTRI2; PMID 35167498
- SLC26A11: ExTRI2; PMID 37689240
- SLC2A4: ExTRI2 (2 up, 0 down); PMID 34614219
- SOCS3: ExTRI2 (2 up, 0 down); PMID 32487570, 28638736
- SOD1: ExTRI2; PMID 31558022
- SOD2: ExTRI2 (2 up, 0 down); PMID 35462098, 28143903
- SOX2: ExTRI2 (2 up, 0 down); PMID 33795648
- SQSTM1: ExTRI2 (4 up, 1 down); PMID 26509433, 31811682, 31297061, 32960686, 28002813, 30335591, 36131369
- STAT6: ExTRI2; PMID 35228523
- SYNPO: ExTRI2; PMID 37714254
- SYT11: ExTRI2; PMID 27278822
- TACSTD2: ExTRI2 (2 up, 0 down); PMID 35882754
- TBK1: SIGNOR (2 up, 0 down); PMID 30145926
- TFAM: ExTRI2; PMID 30333475
- TFRC (transferrin receptor): ExTRI2; PMID 37683766
- TGFB1: ExTRI2; PMID 25048860
- TH: ExTRI2; PMID 29628303
- TNF: ExTRI2 (2 up, 0 down); PMID 35897713, 33818279
- TPP1: ExTRI2, SIGNOR (3 up, 0 down); PMID 19556463, 30333475, 30335591
- TRIM16: ExTRI2; PMID 37357416
- TRIM63: ExTRI2 (6 up, 0 down); PMID 33519497, 26137861
- TYR: ExTRI2, TRRUST, GEREDB (2 up, 0 down); PMID 10707962
- UCP1: ExTRI2 (2 up, 1 down); PMID 29996716, 27777789
- UCP2: ExTRI2; PMID 27777789
- UCP3: ExTRI2; PMID 27777789
- ULK1: ExTRI2 (3 up, 0 down); PMID 35686465, 27551156, 35913833
- UVRAG: ExTRI2; PMID 30142454, 31297061, 37263300
- VEGFA: ExTRI2; PMID 30206412
- VMP1: ExTRI2 (3 up, 0 down); PMID 33318473
- VPS26A: ExTRI2; PMID 31694921
- VPS35: ExTRI2; PMID 31694921
- WDFY1: SIGNOR (2 up, 0 down); PMID 30145926
- WDFY3: SIGNOR (2 up, 0 down); PMID 30145926

Repressed targets (45):
- ATF6 (activating transcription factor 6): ExTRI2; PMID 36108736
- SNCA (synuclein alpha): ExTRI2 (1 up, 2 down); PMID 25790376, 35933473, 31434803
- IL6 (interleukin 6): ExTRI2 (0 up, 2 down); PMID 30946071, 32487570
- ITGAX (integrin subunit alpha X): ExTRI2; PMID 35504056
- GDNF (glial cell derived neurotrophic factor): ExTRI2; PMID 34774699
- APP (amyloid beta precursor protein): ExTRI2 (2 up, 9 down); PMID 26338325, 30677488, 25031402, 33156613, 26368054, 31858697
- IL10 (interleukin 10): ExTRI2 (1 up, 2 down); PMID 30946071, 32487570, 32519707
- IL1B (interleukin 1 beta): ExTRI2, SIGNOR (4 up, 3 down); PMID 32978159, 35897713, 35983247, 28970837, 32487570, 31672943, 25060788
- DDIT3 (DNA damage inducible transcript 3): ExTRI2 (0 up, 2 down); PMID 26519689
- MYO1C (myosin IC): ExTRI2; PMID 30591554
- NUP62 (nucleoporin 62): ExTRI2 (1 up, 2 down); PMID 37021975, 35983247, 28724634, 7209453
- GATA4 (GATA binding protein 4): ExTRI2; PMID 34517007
- FTH1 (ferritin heavy chain 1): ExTRI2; PMID 37851191
- IL18 (interleukin 18): ExTRI2; PMID 35983247
- CASP1 (caspase 1): ExTRI2; PMID 35983247
- VAMP8 (vesicle associated membrane protein 8): ExTRI2; PMID 35739666
- PGD (phosphogluconate dehydrogenase): ExTRI2 (0 up, 2 down); PMID 37243374
- MAPT (microtubule associated protein tau): ExTRI2 (1 up, 2 down); PMID 27112200, 32208437, 27257626
- BAX (BCL2 associated X, apoptosis regulator): ExTRI2; PMID 31173156
- HIF1A (hypoxia inducible factor 1 subunit alpha): ExTRI2; PMID 23457305
- KITLG (KIT ligand): ExTRI2; PMID 34774699
- MIR335 (microRNA 335): ExTRI2; PMID 33297755
- STAT3 (signal transducer and activator of transcription 3): ExTRI2; PMID 28638736
- DCAF11 (DDB1 and CUL4 associated factor 11): ExTRI2 (0 up, 2 down); PMID 31586112
- ITGB1 (integrin subunit beta 1): ExTRI2; PMID 33803301
- GRN (granulin precursor): ExTRI2 (1 up, 1 down); PMID 34578829, 23830905, 28712747
- TP53 (tumor protein p53): ExTRI2; PMID 30520728
- KDR (kinase insert domain receptor): ExTRI2 (1 up, 2 down); PMID 30591554
- SHBG (sex hormone binding globulin): ExTRI2; PMID 34774699
- DDIT4 (DNA damage inducible transcript 4): ExTRI2; PMID 35792445
- NLRP3 (NLR family pyrin domain containing 3): ExTRI2 (0 up, 3 down); PMID 36764072, 36587696, 34930303
- SNAP29 (synaptosome associated protein 29): ExTRI2; PMID 35739666
- PHF1 (PHD finger protein 1): ExTRI2; PMID 27257626
- ARG1 (arginase 1): ExTRI2; PMID 32487570
- STX17 (syntaxin 17): ExTRI2; PMID 35739666
- GPX4 (glutathione peroxidase 4): ExTRI2; PMID 37689240
- CD274 (CD274 molecule): ExTRI2 (4 up, 2 down); PMID 31383732, 34091590, 34748924, 35504056
- CASP3 (caspase 3): ExTRI2; PMID 31173156
- CD86 (CD86 molecule): ExTRI2 (1 up, 1 down); PMID 30018046, 35504056
- METTL3 (methyltransferase 3, N6-adenosine-methyltransferase complex catalytic subunit): ExTRI2; PMID 30870073
- APOB (apolipoprotein B): ExTRI2; PMID 35686465
- MAP1LC3B (microtubule associated protein 1 light chain 3 beta): ExTRI2, SIGNOR (2 up, 1 down); PMID 28552616, 28945989, 30335591, 28828145, 27835930
- IL23A (interleukin 23 subunit alpha): ExTRI2 (0 up, 2 down); PMID 36588318
- LIPG (lipase G, endothelial type): ExTRI2; PMID 31987928
- DUSP1 (dual specificity phosphatase 1): ExTRI2 (0 up, 2 down); PMID 37160873

Targets with no sign in the literature, given a positive sign by the database's default rules (26):
- ABCA2 (ATP binding cassette subfamily A member 2): ExTRI2; PMID 33732651
- BHLHE40 (basic helix-loop-helix family member e40): ExTRI2; PMID 33176151
- BAG3 (BAG cochaperone 3): ExTRI2; PMID 30335591
- CTNNB1 (catenin beta 1): ExTRI2; PMID 32753474, 37609444
- PARP1 (poly(ADP-ribose) polymerase 1): ExTRI2; PMID 32475059
- CDK4 (cyclin dependent kinase 4): ExTRI2; PMID 37160873
- TYRP1 (tyrosinase related protein 1): TRRUST; PMID 10707962
- DLG4 (discs large MAGUK scaffold protein 4): ExTRI2; PMID 36868861
- GPNMB (glycoprotein nmb): ExTRI2; PMID 37331486, 35072947
- HLA-A (major histocompatibility complex, class I, A): ExTRI2; PMID 34091590
- CLOCK (clock circadian regulator): ExTRI2; PMID 27373683
- SYN1 (synapsin I): ExTRI2; PMID 27689619
- KRT20 (keratin 20): ExTRI2; PMID 35403742
- BHLHE41 (basic helix-loop-helix family member e41): ExTRI2; PMID 33176151
- VPS11 (VPS11 core subunit of CORVET and HOPS complexes): ExTRI2; PMID 28828145
- VPS18 (VPS18 core subunit of CORVET and HOPS complexes): ExTRI2; PMID 31297061
- PLA2G15 (phospholipase A2 group XV): ExTRI2; PMID 37986778
- STIM1 (stromal interaction molecule 1): ExTRI2; PMID 32487570
- ATP6V1B2 (ATPase H+ transporting V1 subunit B2): ExTRI2; PMID 31947839
- WIPI2 (WD repeat domain, phosphoinositide interacting 2): ExTRI2; PMID 7209453
- TFE3 (transcription factor binding to IGHM enhancer 3): ExTRI2; PMID 35230915
- SOX9 (SRY-box transcription factor 9): ExTRI2; PMID 32424153
- RAB5A (RAB5A, member RAS oncogene family): ExTRI2; PMID 31387632
- M6PR (mannose-6-phosphate receptor, cation dependent): ExTRI2; PMID 31297061
- OSTM1 (osteoclastogenesis associated transmembrane protein 1): ExTRI2; PMID 28769785
- BMAL1 (basic helix-loop-helix ARNT like 1): ExTRI2; PMID 27373683
